S-adenosylmethioninamine biosynthesis in Escherichia fergusonii (strain ATCC 35469 / DSM 13698 / CCUG 18766 / IAM 14443 / JCM 21226 / LMG 7866 / NBRC 102419 / NCTC 12128 / CDC 0568-73)

Class: Amine and polyamine biosynthesis

Sub-pathway: S-adenosylmethioninamine from S-adenosyl-L-methionine
Step 1 of 1: S-adenosylmethionine decarboxylase proenzyme, gene speD (EFER_0141), UniProt B7LVY2, EC 4.1.1.50
  S-adenosyl-L-methionine + H(+) = S-adenosyl 3-(methylsulfanyl)propylamine + CO2 [RHEA:15981]
  Cofactors: pyruvate
  Function: Catalyzes the decarboxylation of S-adenosylmethionine to S-adenosylmethioninamine (dcAdoMet), the propylamine donor required for the synthesis of the polyamines spermine and spermidine from the diamine putrescine.
  Evidence for the pathway: by sequence model
